GPX4 (Homo sapiens): relations recorded in KEGG
These relations were computed from reaction records, so a cited paper may support only one of the underlying steps.

GPX4 catalyses a step that follows the step catalysed by GLO1; HAGH [PMID 7476373, 8550579, 12427732, 15117945, 15802613, 17015272 and 2 more].